Regulator: NFKB1
Type: protein
Organism: Homo sapiens
Identifier: P19838
Protein name: Nuclear factor NF-kappa-B p105 subunit

Targets:
NFKB1 up-regulates the activity of RELA by binding. PMID 9450761
NFKB1 down-regulates MAP3K8 by binding; acting in NfKb-p65/p50. PMID 22435554
NFKB1 is a component of NfKb-p65/p50 (complex). PMID 9450761
NFKB1 increases the expression of hsa-miR-146a (microRNA) by post transcriptional regulation. PMID 23647548
NFKB1 up-regulates the quantity of CXCR4 by transcriptional activation. PMID 12690099
NFKB1 increases the expression of BIRC2 by transcriptional regulation (indirect). PMID 9733516
NFKB1 increases the expression of BIRC3 by transcriptional regulation (indirect). PMID 9733516
NFKB1 increases the expression of CD80 by transcriptional regulation (indirect). PMID 12860928
NFKB1 increases the expression of IEX-1L by transcriptional regulation (indirect). PMID 9703517
NFKB1 increases the expression of KLK3 by transcriptional regulation. PMID 11909978
NFKB1 increases the expression of TRAF1 by transcriptional regulation (indirect). PMID 9733516
NFKB1 represses the expression of BMP4 by transcriptional regulation. PMID 17350185
NFKB1 represses the expression of CTCF by transcriptional regulation (indirect). PMID 21912613
NFKB1 represses the expression of THBD by transcriptional regulation (indirect). PMID 17211835
NFKB1 acts, with unknown effect, on NPPB by transcriptional regulation (indirect). PMID 15837525